Pathway figure: Three-Part Signaling System Drives the Inflammatory Response in the Fly(1) In Drosophila, macrophages are initially primed to respond to a wound by engulfing an apoptotic corpse
Paper: Macrophage Functions in Tissue Patterning and Disease: New Insights from the Fly. Will Wood, et al. Dev Cell. 2017 Feb 6;40(3):221-233. PMC5300050, F5
Possible Drosophila melanogaster genes, matched automatically to the figure's text: min, ca, I-t, Shark

Caption: A Three-Part Signaling System Drives the Inflammatory Response in the Fly(1) In Drosophila, macrophages are initially primed to respond to a wound by engulfing an apoptotic corpse. The process of engulfment triggers a calcium signaling event in the macrophage which, through activation of the JNK pathway, leads to upregulation of the damage receptor draper and makes these cells “primed” for response to a subsequent wound. (2) Upon wounding, hydrogen peroxide (H2O2) is rapidly released from the wound site diffusing at approximately 84,000 μm/min, acting as a “permissive signal” for macrophage migration to wounds by activating Src-dependent phosphorylation of Draper on its ITAM domain, which in turn recruits the downstream kinase shark. (3) A third unknown directional signal (signal X) is also produced upon wounding and diffuses away from the wound at a speed of approximately 200 μm/min. This signal operates as an attractive cue to pull the macrophage to the wound and could be detected by Draper or unknown damage receptors (receptor X).
